Reaction: 6-geranylgeranyl-2,3-dimethylbenzene-1,4-diol = gamma-tocotrienol
Mass and charge balanced.
Compounds:
- 6-geranylgeranyl-2,3-dimethylbenzene-1,4-diol (MNXM145747; chebi:75412), C28H42O2, charge 0, SMILES CC(C)=CCC/C(C)=C/CC/C(C)=C/CC/C(C)=C/CC1=CC(O)=C(C)C(C)=C1O
- gamma-tocotrienol (MNXM54335; chebi:33277), C28H42O2, charge 0, SMILES CC(C)=CCC/C(C)=C/CC/C(C)=C/CC[C@]1(C)CCC2=CC(O)=C(C)C(C)=C2O1

The same reaction in each source database:
- KEGG: gamma-Tocotrienol <=> 6-Geranylgeranyl-2,3-dimethylbenzene-1,4-diol
- MetaCyc: gamma-tocotrienol <= 2,3-dimethyl-6-geranylgeranyl-1,4-benzoquinol
- Rhea: gamma-tocotrienol = 6-geranylgeranyl-2,3-dimethylbenzene-1,4-diol
- ModelSEED: gamma-Tocotrienol = 6-Geranylgeranyl-2,3-dimethylbenzene-1,4-diol

Names: gamma-tocotrienol lyase (decyclizing); tocopherol cyclase
EC numbers: 5.5.1.24 (tocopherol cyclase)
Source identifiers: KEGG R10624, MetaCyc RXN-14922, Rhea 38023, ModelSEED rxn40372
MetaNetX MNXR113948
